hsa-miR-551b-3p
Homo sapiens, miRTarBase

Content: experimentally tested microRNA to target interactions; genes are those of the organism named

Repressed targets with strong evidence (4):
- CRYAA (crystallin alpha A): Western blotting, qRT-PCR (site CCGCUCUUGGGGACAUGGGUCGC); PMID 32835529
- STAT3 (signal transducer and activator of transcription 3): Luciferase reporter assay, Western blotting, Northern blotting, Immunoprecipitaion (IP), Immunohistochemistry (IHC), qRT-PCR, In situ hybridization, Flow cytometry, ELISA; PMID 31875548
- AQP3 (aquaporin 3 (Gill blood group)): Luciferase reporter assay, Western blotting, qRT-PCR (site ACUUUAGAAAGGGUCGU); PMID 37000315
- PVT1 (Pvt1 oncogene): Luciferase reporter assay, Western blotting, qRT-PCR (site AGGGCUGGGUCGc); PMID 37000315

Weak evidence from CLASH, PMID 23622248 (3):
KIAA1671 MAP4 MCMBP

Weak evidence from HITS-CLIP, PMID 23313552 (1):
- CEMIP2 (cell migration inducing hyaluronidase 2)

Weak evidence from PAR-CLIP, PMID 22012620 (4):
- ANKRD50 (ankyrin repeat domain 50)
- AP5Z1 (adaptor related protein complex 5 subunit zeta 1)
- PDE4C (phosphodiesterase 4C)
- SELENOS (selenoprotein S)

Weak evidence from PAR-CLIP, PMID 23446348 (1):
MAP3K21

Weak evidence from PAR-CLIP, PMID 24398324 (1):
REXO1

Weak evidence from PAR-CLIP, PMID 26701625 (1):
- IER3 (immediate early response 3)

Weak evidence from PAR-CLIP, PMID 27292025 (1):
- STX1B (syntaxin 1B)
